Pathway figure: Post-translational modifications regulating NCC activity in the DCT
Paper: Sodium Chloride Cotransporter in Hypertension. Annalisa Castagna, et al. Biomedicines. 2024 Nov;12(11). PMC11591633, F3
Possible Homo sapiens genes, matched automatically to the figure's text: OSR1, WNK4, WNK1, CAB39, KLHL3, CUL3

Caption: Post-translational modifications regulating NCC activity in the DCT. NCC phosphorylation (yellow) is primarily mediated by the WNK-SPAK/OSR1 kinase cascade. WNK1 and WNK4 (with-no-lysine kinases) activate SPAK (STE20/SPS1-related proline/alanine-rich kinase) and OSR1 (oxidative stress-response protein 1), which, in turn, phosphorylate the NCC, increasing its transport activity in the apical membrane. WNK autophosphorylation is stimulated by low Cl− intracellular levels, which result from a decrease in K+ intracellular concentration. These changes are, respectively, mediated by basolateral chlorine (light blue) and potassium channels (pink). Cab39 (calcium binding protein 39) is another regulator of NCC phosphorylation since it is required for SPAK activation. NCC dephosphorylation (red) leads to a reduction in its activity and is carried out by protein phosphatases PP1, PP3, and PP4. PP1 is regulated by protein phosphatase 1 inhibitor-1 (I-1) through the cAMP/PKA pathway. A rise in cAMP levels activates PKA (protein kinase A), which phosphorylates I-1, preventing PP1 from dephosphorylating the NCC. Ubiquitination (purple) is another key regulatory mechanism that affects NCC function. WNK abundance is controlled by an E3 ubiquitin ligase complex composed of KLHL3 (Kelch-like protein 3) and CUL3 (Cullin 3). This complex tags the NCC with ubiquitin (Ub), marking it for proteasomal degradation. KLHL3 acts as adapter for WNK, and its phosphorylation prevents this binding. PP3 is responsible for KLHL3 activation through dephosphorylation. Additionally, NEDD4-2, another ubiquitin ligase, directly mediates NCC degradation through ubiquitination. Figure created in BioRender.com [6]
